MNXR159618: Delta-6` desaturase (14:0/16:3(6Z,9Z,12Z))(MGDG sn-2)

Reaction: 1,2-Diacyl-3-O-galactosyl-sn-glycerol(14:0/16:2(9Z,12Z)) + 2 a reduced ferredoxin [iron-sulfur] cluster + O2 = 1,2-Diacyl-3-O-galactosyl-sn-glycerol(14:0/16:3(6Z,9Z,12Z)) + 2 an oxidized ferredoxin [iron-sulfur] cluster + 2 H2O
Not balanced or not checked.

The same reaction in each source database:
- BiGG MGDGD6DS_MYRS_HDTE_sn2_h (Delta-6` desaturase (14:0/16:3(6Z,9Z,12Z))(MGDG sn-2)): 2 Oxidized ferredoxin + 2 H2O H2O + 1,2-Diacyl-3-O-galactosyl-sn-glycerol(14:0/16:3(6Z,9Z,12Z)) = 2 Reduced ferredoxin + 2 H+ + O2 O2 + 1,2-Diacyl-3-O-galactosyl-sn-glycerol(14:0/16:2(9Z,12Z))
